Regulon: NreC regulon
Species: Staphylococcus carnosus subsp. carnosus TM300
Database: RegPrecise 3
Biological process: Nitrate and nitrite respiration
Effector: NreB, sensor histidine kinase (Nitrate, Nitrite)
Regulator family: OmpR
Regulator locus tag: Sca_1888
Regulog: NreC - Staphylococcaceae
Regulator type: Transcription factor
Regulation mode: activator
Size: 13 genes in 3 operons
Method: comparative genomics reconstruction; positions are relative to the first gene's start codon

Regulated operons:
Operon narG-narH-narJ-narI-nreA-nreB-nreC
  Site: TATAGGAGAATCCCTAAT at -123 (score 5.4)
  narG (Sca_1894): respiratory nitrate reductase alpha chain
  narH (Sca_1893): respiratory nitrate reductase beta chain
  narJ (Sca_1892): respiratory nitrate reductase molybdenum cofactor assembly chaperone
  narI (Sca_1891): respiratory nitrate reductase gamma chain
  nreA (Sca_1890): nitrate reduction control protein, certain function is unclear
  nreB (Sca_1889): nitrate respiration regulation two-component system, sensor histidine kinase
  nreC (Sca_1888): nitrate respiration regulation two-component system, response regulator
Operon narK
  Site: TTAAGGGAAAGCCCTTAT at -157 (score 5.5)
  narK (Sca_1887): nitrate-nitrite antiporter
Operon nirR-sirA-nasD-nasE-nasF
  Site: ATAAGGGGATTCCCTATT at -93 (score 5.8)
  nirR (Sca_1899): conserved protein, iron chelatase like
  sirA (Sca_1898): syroheme synthase
  nasD (Sca_1897): assimilatory nitrite reductase, large subunit
  nasE (Sca_1896): assimilatory nitrite reductase, small subunit
  nasF (Sca_1895): uroporphyrin-III C-methyltransferase
